Pentose Phosphate Pathway
Source: PathBank, through Pathway Commons. Organism: Homo sapiens.
Genes (16): ALDOA, ALDOB, DERA, FBP1, G6PD, GPI, PFKL, PGD, PGLS, PGM1, PRPS1L1, RBKS, RPE, RPIA, TALDO1, TKT
Small molecules (24): 2-deoxy-D-ribofuranose 1-phosphate; 2-deoxy-D-ribose 5-phosphate; 5-O-phosphono-alpha-D-ribofuranosyl diphosphate; 6-phospho-D-gluconic acid; ADP; ATP; D-erythrose 4-phosphate; D-glucono-1,5-lactone; D-glucopyranose 6-phosphate; D-ribofuranose; D-ribofuranose 5-phosphate; D-ribulose 5-phosphate; D-xylulose 5-phosphate; acetaldehyde; adenosine 5'-monophosphate; alpha-D-ribose 1-phosphate; beta-D-glucose 6-phosphate; dihydroxyacetone phosphate; glyceraldehyde 3-phosphate; keto-D-fructose 1,6-bisphosphate; keto-D-fructose 6-phosphate; phosphate(3-); sedoheptulose 7-phosphate; water
Pathway Commons derived these pairs by rule from the database's reactions. Any PMIDs belong to those reactions, and may not test the pair.

Binary relations derived from the pathway's reactions:
- ALDOA catalyses a step that precedes the step catalysed by ALDOB [PMID 2469152, 2649152]; DERA; FBP1 [PMID 2649152, 8387495]; TALDO1 [PMID 2649152, 3355497, 6696436, 7717389, 8300619, 10869557 and 6 more]; TKT [PMID 3355497, 6696436, 7717389, 9357955].
- ALDOB catalyses a step that precedes the step catalysed by ALDOA [PMID 2649152]; DERA; FBP1 [PMID 2469152, 8387495]; TALDO1 [PMID 2469152, 3355497, 6696436, 6765112, 7717389, 8300619 and 8 more]; TKT [PMID 3355497, 6696436, 6765112, 7717389, 9357955, 12626877].
- DERA catalyses a step that precedes the step catalysed by ALDOA [PMID 2649152]; ALDOB [PMID 2469152]; RBKS; TALDO1 [PMID 8300619, 10869557, 11283793, 15877206, 18331807, 18987987 and 3 more]; TKT [PMID 9357955, 25229427].
- FBP1 catalyses a step that precedes the step catalysed by GPI [PMID 819039, 7989588, 8387495, 9382095, 9678974, 11371164 and 1 more]; PFKL, TKT; TALDO1 [PMID 9382095, 9678974, 11283793, 15877206, 18331807, 18987987 and 2 more].
- G6PD catalyses a step that precedes the step catalysed by GPI [PMID 2241164, 8530082, 19064002]; PGLS [PMID 3932573, 4382012, 5666113, 8119488, 10518023, 10745013 and 2 more].
- GPI catalyses a step that precedes the step catalysed by G6PD [PMID 2241164, 4382012, 5666113, 7989588, 8530082, 10745013 and 5 more]; PFKL [PMID 819039, 2241164, 8530082, 19064002, 22923583]; PGM1 [PMID 2241164, 4829444, 7902568, 7989588, 8530082, 11371164 and 4 more]; TALDO1, TKT [PMID 2241164, 8530082, 19064002].
- PFKL catalyses a step that precedes the step catalysed by ALDOA [PMID 2649152, 2960695, 3355497, 6444721, 6451249, 6696436 and 4 more]; ALDOB [PMID 340460, 2115809, 2469152, 2923620, 2960695, 2996495 and 20 more]; FBP1.
- PGD catalyses a step that precedes the step catalysed by RPE [PMID 2581946, 3858849, 3932573, 3994686, 4382012, 7396409 and 4 more]; RPIA [PMID 3858849, 3932573, 3994686, 4382012, 8978909, 9920387 and 2 more].
- PGLS catalyses a step that precedes the step catalysed by PGD [PMID 3858849, 3932573, 3994686, 4382012, 8978909, 9920387 and 2 more].
- PGM1 catalyses a step that precedes the step catalysed by GPI [PMID 2241164, 4829444, 8530082, 19064002]; PRPS1L1, RPIA, TKT.
- PRPS1L1 catalyses a step that precedes the step catalysed by PFKL, PGM1, RPIA, TKT.
- RBKS catalyses a step that precedes the step catalysed by DERA, PGM1, TKT; PRPS1L1 [PMID 4328836, 17585908, 18560757]; RPIA [PMID 14988808, 15234337, 17585908, 18560757].
- RPE catalyses a step that precedes the step catalysed by TKT [PMID 2581946, 4382012, 7396409, 8419340, 9357955, 13575411 and 1 more].
- RPIA catalyses a step that precedes the step catalysed by PGM1; PRPS1L1 [PMID 4328836, 14988808]; RPE [PMID 4382012, 13575411]; TKT [PMID 8419340, 14988808].
- TALDO1 catalyses a step that precedes the step catalysed by ALDOA, DERA; ALDOB [PMID 6765112, 12626877]; GPI [PMID 819039, 2241164, 7989588, 8300619, 8530082, 10869557 and 4 more]; PFKL [PMID 2960695, 6444721, 6451249, 7825568, 8117307, 8300619 and 3 more]; TKT [PMID 8300619, 8419340, 9357955, 10869557, 11283793].
- TKT catalyses a step that precedes the step catalysed by ALDOA [PMID 2649152, 8419340]; ALDOB [PMID 2469152, 6765112, 8419340, 12626877]; DERA, PGM1; GPI [PMID 819039, 2241164, 7989588, 8419340, 8530082, 9357955 and 3 more]; PFKL [PMID 2960695, 6444721, 6451249, 7825568, 8117307, 8419340 and 2 more]; PRPS1L1 [PMID 4328836, 9357955]; RPIA [PMID 9357955, 14988808]; TALDO1 [PMID 8300619, 8419340, 9357955, 10869557, 11283793, 15877206 and 4 more].
- acetaldehyde is consumed under control of DERA.
- water is consumed under control of FBP1.
- ATP is consumed under control of PFKL, PRPS1L1.
- sedoheptulose 7-phosphate is consumed under control of TALDO1 [PMID 8300619, 10869557, 11283793, 15877206, 18331807, 18987987 and 2 more]; TKT [PMID 9357955].
- keto-D-fructose 6-phosphate is consumed under control of GPI, PFKL, TALDO1, TKT.
- Each of adenosine 5'-monophosphate, 5-O-phosphono-alpha-D-ribofuranosyl diphosphate is consumed under control of PRPS1L1.
- dihydroxyacetone phosphate is consumed under control of ALDOA, ALDOB.
- 2-deoxy-D-ribose 5-phosphate is consumed under control of DERA, RBKS.
- D-glucono-1,5-lactone is consumed under control of PGLS.
- alpha-D-ribose 1-phosphate is consumed under control of PGM1.
- D-xylulose 5-phosphate is consumed under control of TKT.
- keto-D-fructose 1,6-bisphosphate is consumed under control of ALDOA, FBP1; ALDOB [PMID 6765112, 12626877].
- glyceraldehyde 3-phosphate is consumed under control of ALDOA, ALDOB, DERA, TALDO1, TKT.
- D-ribulose 5-phosphate is consumed under control of RPE, RPIA.
- beta-D-glucose 6-phosphate is consumed under control of G6PD, GPI.
- 2-deoxy-D-ribofuranose 1-phosphate is consumed under control of RBKS.
- D-glucopyranose 6-phosphate is consumed under control of GPI.
- D-ribofuranose is consumed under control of RBKS [PMID 17585908, 18560757].
- D-erythrose 4-phosphate is consumed under control of TALDO1, TKT.
- 6-phospho-D-gluconic acid is consumed under control of PGD.
- D-ribofuranose 5-phosphate is consumed under control of PGM1, PRPS1L1, RPIA, TKT.
- Each of acetaldehyde, 2-deoxy-D-ribofuranose 1-phosphate is used to produce 2-deoxy-D-ribose 5-phosphate.
- water is used to produce keto-D-fructose 6-phosphate, phosphate(3-).
- ATP is used to produce 5-O-phosphono-alpha-D-ribofuranosyl diphosphate, ADP, adenosine 5'-monophosphate, keto-D-fructose 1,6-bisphosphate.
- sedoheptulose 7-phosphate is used to produce D-erythrose 4-phosphate, D-ribofuranose 5-phosphate, D-xylulose 5-phosphate, keto-D-fructose 6-phosphate.
- keto-D-fructose 6-phosphate is used to produce ADP, D-erythrose 4-phosphate, D-glucopyranose 6-phosphate, D-xylulose 5-phosphate, glyceraldehyde 3-phosphate, keto-D-fructose 1,6-bisphosphate, sedoheptulose 7-phosphate.
- Each of adenosine 5'-monophosphate, 5-O-phosphono-alpha-D-ribofuranosyl diphosphate is used to produce ATP, D-ribofuranose 5-phosphate.
- dihydroxyacetone phosphate is used to produce keto-D-fructose 1,6-bisphosphate.
- 2-deoxy-D-ribose 5-phosphate is used to produce 2-deoxy-D-ribofuranose 1-phosphate, ATP, acetaldehyde, glyceraldehyde 3-phosphate.
- D-glucono-1,5-lactone is used to produce 6-phospho-D-gluconic acid.
- Each of alpha-D-ribose 1-phosphate, D-ribofuranose is used to produce D-ribofuranose 5-phosphate.
- Each of D-xylulose 5-phosphate, D-erythrose 4-phosphate is used to produce glyceraldehyde 3-phosphate, keto-D-fructose 6-phosphate, sedoheptulose 7-phosphate.
- keto-D-fructose 1,6-bisphosphate is used to produce dihydroxyacetone phosphate, glyceraldehyde 3-phosphate, keto-D-fructose 6-phosphate, phosphate(3-).
- glyceraldehyde 3-phosphate is used to produce 2-deoxy-D-ribose 5-phosphate, D-erythrose 4-phosphate, D-ribofuranose 5-phosphate, D-xylulose 5-phosphate, keto-D-fructose 1,6-bisphosphate, keto-D-fructose 6-phosphate.
- D-ribulose 5-phosphate is used to produce D-ribofuranose 5-phosphate, D-xylulose 5-phosphate.
- beta-D-glucose 6-phosphate is used to produce D-glucono-1,5-lactone, D-glucopyranose 6-phosphate.
- D-glucopyranose 6-phosphate is used to produce beta-D-glucose 6-phosphate, keto-D-fructose 6-phosphate.
- 6-phospho-D-gluconic acid is used to produce D-ribulose 5-phosphate.
- D-ribofuranose 5-phosphate is used to produce 5-O-phosphono-alpha-D-ribofuranosyl diphosphate, D-ribulose 5-phosphate, adenosine 5'-monophosphate, alpha-D-ribose 1-phosphate, glyceraldehyde 3-phosphate, sedoheptulose 7-phosphate.
- ALDOA controls production of dihydroxyacetone phosphate, glyceraldehyde 3-phosphate, keto-D-fructose 1,6-bisphosphate.
- ALDOB controls production of dihydroxyacetone phosphate, glyceraldehyde 3-phosphate; keto-D-fructose 1,6-bisphosphate [PMID 6765112, 12626877].
- DERA controls production of acetaldehyde [PMID 25229427]; 2-deoxy-D-ribose 5-phosphate, glyceraldehyde 3-phosphate.
- FBP1 controls production of keto-D-fructose 6-phosphate, phosphate(3-).
- G6PD controls production of D-glucono-1,5-lactone.
- GPI controls production of D-glucopyranose 6-phosphate, beta-D-glucose 6-phosphate, keto-D-fructose 6-phosphate.
- PFKL controls production of ADP, keto-D-fructose 1,6-bisphosphate.
- PGD controls production of D-ribulose 5-phosphate.
- PGLS controls production of 6-phospho-D-gluconic acid.
- PGM1 controls production of D-ribofuranose 5-phosphate, alpha-D-ribose 1-phosphate.
- PRPS1L1 controls production of 5-O-phosphono-alpha-D-ribofuranosyl diphosphate, ATP, D-ribofuranose 5-phosphate, adenosine 5'-monophosphate.
- RBKS controls production of 2-deoxy-D-ribofuranose 1-phosphate, 2-deoxy-D-ribose 5-phosphate, D-ribofuranose 5-phosphate.
- RPE controls production of D-xylulose 5-phosphate.
- RPIA controls production of D-ribofuranose 5-phosphate, D-ribulose 5-phosphate.
- TALDO1 controls production of D-erythrose 4-phosphate, glyceraldehyde 3-phosphate, keto-D-fructose 6-phosphate, sedoheptulose 7-phosphate.
- TKT controls production of D-erythrose 4-phosphate, D-ribofuranose 5-phosphate, D-xylulose 5-phosphate, glyceraldehyde 3-phosphate, keto-D-fructose 6-phosphate, sedoheptulose 7-phosphate.
- Each of acetaldehyde, sedoheptulose 7-phosphate, dihydroxyacetone phosphate reacts with glyceraldehyde 3-phosphate.
- water reacts with keto-D-fructose 1,6-bisphosphate.
- ATP reacts with D-ribofuranose 5-phosphate, keto-D-fructose 6-phosphate.
- keto-D-fructose 6-phosphate reacts with D-erythrose 4-phosphate, glyceraldehyde 3-phosphate.
- adenosine 5'-monophosphate reacts with 5-O-phosphono-alpha-D-ribofuranosyl diphosphate.
- 2-deoxy-D-ribose 5-phosphate reacts with ADP.
- D-xylulose 5-phosphate reacts with D-erythrose 4-phosphate, D-ribofuranose 5-phosphate.